Irani2015 - Genome-scale metabolic model of P.pastoris N-glycosylation (BioModels BIOMD0000001096): Exchange recombinant protein
Organism: Komagataella pastoris
18 reactions.

Boundary reactions, extracellular, leaves the system: Alb-Redhill; Alb-Redhill-(GlcNAc)2(Man)9; Alb-Redhill-(GlcNAc)4(Man)3(Gal)2(Sial)2; INF; INF-(GlcNAc)2(Man)9; INF-(GlcNAc)4(Man)3(Gal)2(Sial)2; hIL4; hIL4-(GlcNAc)2(Man)9; hIL4-(GlcNAc)4(Man)3(Gal)2(Sial)2; chy; chy-(GlcNAc)2(Man)9; chy-(GlcNAc)4(Man)3(Gal)2(Sial)2; epo; epo-(GlcNAc)2(Man)9; epo-(GlcNAc)4(Man)3(Gal)2(Sial)2; PGHS; PGHS-(GlcNAc)2(Man)9; PGHS-(GlcNAc)4(Man)3(Gal)2(Sial)2.